Koduru2022 - Lactococcus lactis subsp. cremoris NZ9000 (BioModels MODEL2210190009): Peptidoglycan biosynthesis
Organism: Lactococcus cremoris subsp. cremoris NZ9000
18 reactions and 20 genes.

1. UDP N acetylmuramoyl L alanyl D glutamate lysine synthetase alpha glutamate (UAAGLS1), EC 6.3.2.7
   ATP + L_Lysine + UDP N acetylmuramoyl L alanyl D glutamate → ADP + H + Phosphate + UDP N acetylmuramoyl L alanyl D glutamyl L lysine  (cytoplasm)
   Genes: COBRAProtein551 [LLNZ_RS07395] or COBRAProtein550 [LLNZ_RS09945]

2. UDP N acetylmuramoyl L alanyl D glutamyl L lysyl D alanyl D alanine synthetase alpha glutamate (UGLDDS1), EC 6.3.2.10
   D Alanyl D alanine + ATP + UDP N acetylmuramoyl L alanyl D glutamyl L lysine → ADP + Phosphate + UDP N acetylmuramoyl L alanyl D glutamyl L lysyl D alanyl D alanine  (cytoplasm)
   Genes: COBRAProtein569 [LLNZ_RS01870] or COBRAProtein570 [LLNZ_RS11780]

3. phospho N acetylmuramoyl pentapeptide transferase alpha glutamate (PAPPT1), EC 2.7.8.13
   UDP N acetylmuramoyl L alanyl D glutamyl L lysyl D alanyl D alanine + Undecaprenyl_phosphate → Undecaprenyl diphospho N acetylmuramoyl L alanyl D glutamyl L lysyl D alanyl D alanine + UMP  (cytoplasm)
   Genes: COBRAProtein415 [LLNZ_RS08430]

4. UDP N acetylglucosamine N acetylmuramyl pentapeptide pyrophosphoryl undecaprenol N acetylglucosamine transferase (UAGPT3), EC 2.4.1.227
   Undecaprenyl diphospho N acetylmuramoyl L alanyl D glutamyl L lysyl D alanyl D alanine + UDP N acetyl D glucosamine → H + Undecaprenyl diphospho N acetylmuramoyl N acetylglucosamine L alanyl D glutamyl L lysyl D alanyl D alanine + UDP  (cytoplasm)
   Genes: COBRAProtein554 [LLNZ_RS04675]

5. UDP N acetylglucosamine 1 carboxyvinyltransferase (UAGCVT), EC 2.5.1.7
   Phosphoenolpyruvate + UDP N acetyl D glucosamine → Phosphate + UDP N acetyl 3 O 1 carboxyvinyl D glucosamine  (cytoplasm)
   Genes: COBRAProtein553 [LLNZ_RS02640] or COBRAProtein552 [LLNZ_RS01695]

6. undecaprenyldiphospho-muramoylpentapeptide beta-N-acetylglucosaminyltransferase (UAGPT2), EC 2.4.1.227
   Undecaprenyl-diphospho-N-acetylmuramoyl-L-alanyl-gamma-D-glutamyl-L-lysyl-D-alanyl-D-alanine + UDP N acetyl D glucosamine → H + Undecaprenyl-diphospho-N-acetylmuramoyl-(N-acetylglucosamine)-L-alanyl-gamma-D-glutamyl-L-lysyl-D-alanyl-D-alanine + UDP  (cytoplasm)
   Genes: COBRAProtein554 [LLNZ_RS04675]

7. peptidoglycan glycosyltransferase (PPTGS), EC 2.4.1.129
   Undecaprenyl-diphospho-N-acetylmuramoyl-(N-acetylglucosamine)-L-alanyl-gamma-D-glutamyl-L-lysyl-D-alanyl-D-alanine → Undecaprenyl_diphosphate + peptido1-LLA  (cytoplasm)
   Genes: COBRAProtein436 [LLNZ_RS11975] or COBRAProtein433 [LLNZ_RS02070]

8. undecaprenyl diphosphatase (UDCPDP), EC 3.6.1.27
   H2O + Undecaprenyl_diphosphate → H + Phosphate + Undecaprenyl_phosphate  (cytoplasm)

9. UDP N acetylglucosamineundecaprenylphosphate N acetylglucosamine 1 phosphate transferase (ACGAMT), EC 2.7.8.33
   UDP N acetyl D glucosamine + Undecaprenyl_phosphate → UMP + Undecaprenyl diphospho N acetyl glucosamine  (cytoplasm)
   Genes: COBRAProtein16 [LLNZ_RS09885]

10. phospho-N-acetylmuramoyl-pentapeptide-transferase (meso-2 (PAPPT5), EC 2.7.8.13
   Undecaprenyl_phosphate + UDP-N-acetylmuramoyl-L-alanyl-D-glutamyl-meso-2,6-diaminopimeloyl-D-alanyl-D-lactate → Undecaprenyl-diphospho-N-acetylmuramoyl-L-alanyl-D-glutamyl-meso-2,6-diaminopimeloyl-D-alanyl-D-lactate + UMP  (cytoplasm)
   Genes: COBRAProtein415 [LLNZ_RS08430]

11. UAGPT5, EC 2.4.1.227
   UDP N acetyl D glucosamine + Undecaprenyl-diphospho-N-acetylmuramoyl-L-alanyl-D-glutamyl-meso-2,6-diaminopimeloyl-D-alanyl-D-lactate → H + Undecaprenyl-diphospho-N-acetylmuramoyl-(N-acetylglucosamine)-L-alanyl-D-glutamyl-meso-2,6-diaminopimeloyl-D-alanyl-D-lactate + UDP  (cytoplasm)
   Genes: COBRAProtein554 [LLNZ_RS04675]

12. peptidoglycan glycosyltransferase (PGGT4), EC 2.4.1.129
   Undecaprenyl-diphospho-N-acetylmuramoyl-(N-acetylglucosamine)-L-alanyl-D-glutamyl-meso-2,6-diaminopimeloyl-D-alanyl-D-lactate → peptidoglycan with D-lac as C-terminal residue to form pentadepsipeptide + Undecaprenyl_diphosphate  (cytoplasm)
   Genes: (COBRAProtein434 [LLNZ_RS02610] and COBRAProtein436 [LLNZ_RS11975] and COBRAProtein435 [LLNZ_RS08435]) or (COBRAProtein434 [LLNZ_RS02610] and COBRAProtein436 [LLNZ_RS11975] and COBRAProtein432 [LLNZ_RS01855])

13. undecaprenol kinase (UDCPK), EC 2.7.1.66
   ATP + Undecaprenol → ADP + H + Undecaprenyl_phosphate  (cytoplasm)
   Genes: COBRAProtein560 [LLNZ_RS07635] or COBRAProtein561 [LLNZ_RS12425]

14. UDP-N-acetylmuramoyl-L-alanyl-D-glutamyl-L-lysine:alanyl-D-alanine ligase (ADP-forming) (UGLDDS2), EC 6.3.2.10
   D Alanyl D alanine + ATP + UDP-N-acetylmuramoyl-L-alanyl-gamma-D-glutamyl-L-lysine → ADP + H + Phosphate + UDP-N-acetylmuramoyl-L-alanyl-gamma-D-glutamyl-L-lysyl-D-alanyl-D-alanine  (cytoplasm)
   Genes: COBRAProtein569 [LLNZ_RS01870] or COBRAProtein570 [LLNZ_RS11780]

15. D-alanine-D-alanine dipeptidase (ALAALAD), EC 3.4.17.14
   D Alanyl D alanine + H2O → 2 D-Alanine  (cytoplasm)
   Genes: COBRAProtein624 [LLNZ_RS12900]

16. D-alanyl-D-alanine carboxypeptidase (DADACBXP), EC 3.4.17.8
   H2O + UDP-N-acetylmuramoyl-L-alanyl-D-glutamyl-meso-2,6-diaminopimeloyl-D-alanyl-D-alanine ⇌ D-Alanine + UDP-N-acetylmuramoyl-L-alanyl-D-gamma-glutamyl-meso-2,6-diaminopimelate-D-alanine  (cytoplasm)
   Genes: COBRAProtein640 [LEUM_RS01710] or COBRAProtein624 [LLNZ_RS12900]

17. serine-type D-Ala-D-Ala carboxypeptidase (SDADACP), EC 3.4.16.4
   H2O + peptido1_LLA → D-Alanine + peptido_LLA  (cytoplasm)
   Genes: COBRAProtein624 [LLNZ_RS12900]

18. GDP-mannose mannosyl hydrolase (GDPMANMANHYDRO-RXN)
   H2O + gdpman → GDP + H + man  (cytoplasm)
   Genes: COBRAProtein664 [o] or COBRAProtein664 [o] or COBRAProtein628 [LLNZ_RS05535] or COBRAProtein664 [o]

Genes: COBRAProtein16, COBRAProtein415, COBRAProtein436, COBRAProtein433, COBRAProtein551, COBRAProtein550, COBRAProtein553, COBRAProtein552, COBRAProtein554, COBRAProtein560, COBRAProtein561, COBRAProtein569, COBRAProtein570, COBRAProtein434, COBRAProtein435, COBRAProtein432, COBRAProtein624, COBRAProtein640, COBRAProtein664, COBRAProtein628